# Cytidine monophosphate-N-acetylneuraminic acid hydroxylase (gene CMAH, UniProt Q8MJC6, HMDBP14339); also called CMP-N-acetylneuraminic acid hydroxylase, CMP-N-acetylneuraminate monooxygenase, CMP-Neu5Ac hydroxylase, CMP-NeuAc hydroxylase

Organism: Pongo pygmaeus
EC: 1.14.18.2
Specific function: Sialic acids are components of carbohydrate chains of glycoconjugates and are involved in cell-cell recognition and cell-pathogen interactions. Catalyzes the conversion of CMP-N-acetylneuraminic acid (CMP-Neu5Ac) into its hydroxylated derivative CMP-N-glycolylneuraminic acid (CMP-Neu5Gc), a sialic acid abundantly expressed at the surface of many cells.
Domains: Rieske (PF00355)

## Pathways
N-acetylneuraminate metabolism

## Gene Ontology
Biological process: N-acetylneuraminate metabolic process
Cellular component: cytoplasm
Molecular function: 2 iron, 2 sulfur cluster binding; CMP-N-acetylneuraminate monooxygenase activity; metal ion binding

## References
PMID 12192086, PMID 11948213